Regulation of Respiratory chain complex I by COXFA4L2 upon hypoxia. (Human)
Organism: Homo sapiens
Type: Gene Ontology causal activity model
Gene products: COXFA4L2, HIF1A

Steps, upstream to downstream:
1. DNA-binding transcription factor activity, RNA polymerase II-specific, enabled by HIF1A [direct assay: PMID 22100406]
   input: COXFA4L2 [PMID 22100406]
   occurs in: nucleus [PMID 24048733]
   part of: cellular response to hypoxia [PMID 22100406]
   indirectly positively regulates (+) step 2 (COXFA4L2 enzyme inhibitor activity) [direct assay: PMID 22100406]
2. enzyme inhibitor activity, enabled by COXFA4L2 [direct assay: PMID 22100406]
   input: respiratory chain complex I [PMID 22100406]
   occurs in: mitochondrion [PMID 22100406]
   part of: cellular response to hypoxia [PMID 22100406]
   indirectly negatively regulates (-) step 3 (respiratory chain complex I NADH dehydrogenase (ubiquinone) activity) [direct assay: PMID 22100406]
3. NADH dehydrogenase (ubiquinone) activity, enabled by respiratory chain complex I [direct assay: PMID 30922174]
   occurs in: mitochondrial inner membrane [PMID 12611891]
   part of: cellular response to hypoxia [PMID 30922174]